Organism: Campylobacter jejuni subsp. jejuni serotype O:23/36 (strain 81-176)

Sub-pathway: 7,8-dihydroneopterin triphosphate from GTP
Step 1 of 1: GTP cyclohydrolase 1, gene folE (CJJ81176_0225), UniProt A1VXS2, EC 3.5.4.16
  GTP + H2O = 7,8-dihydroneopterin 3'-triphosphate + formate + H(+) [RHEA:17473]
  Evidence for the pathway: by sequence model

Pathway: 7,8-dihydroneopterin triphosphate biosynthesis (cofactor biosynthesis) in Campylobacter jejuni subsp. jejuni serotype O:23/36 (strain 81-176).
